Oaz3 (MGI:MGI:1858170)
GO-CAM causal activity model. Organism: Mus musculus.

Annotated activities:
- Oaz3 acts causally upstream of or within polyamine metabolic process [PMID 10781085]
- Oaz3 has ornithine decarboxylase inhibitor activity [PMID 10781085]
- Oaz3 has protein binding; input Azin2 [PMID 16916800]
- Oaz3 has protein binding; input Ggn [PMID 15642376]
Other statements:
- Oaz3 (located in cytoplasm) [PMID 15642376]
- Oaz3 (located in nucleus) [PMID 15642376]